MNXR135328: alpha-galactosidase, putative / melibiase, putative / alpha-D-galactoside galactohydrolase, putative

Reaction: aldehydo-D-galactose + MGDG = a 1,2-diacyl-3-O-[alpha-D-galactosyl-(1->6)-beta-D-galactosyl]-sn-glycerol + H2O
Mass and charge balanced.
EC numbers: 3.2.1.22 (alpha-galactosidase)

The same reaction in each source database:
- ModelSEED rxn06701 (alpha-galactosidase, putative / melibiase, putative / alpha-D-galactoside galactohydrolase, putative; Digalactosyl-diacylglycerol galactohydrolase; R_R04470_c): H2O + DGDG = Galactose + MGDG
